A compound

[Properties]
  Formula: C8H15N3O7
  Exact mass: 265.0910
  Mol weight: 265.22

The compound described above: Streptozocin
KEGG compound C07313
Also called: Zanosar

[Comment]
  Same as: D05932

[Cross-references]
  CAS: 18883-66-4
  PubChem: 9521
  NIKKAJI: J2.751K
